Organism: Lethenteron camtschaticum (Japanese lamprey) (Lampetra japonica)

Sub-pathway: D-glyceraldehyde 3-phosphate and glycerone phosphate from D-glucose
Step 4 of 4: Fructose-bisphosphate aldolase, muscle type, UniProt P53445, EC 4.1.2.13
  beta-D-fructose 1,6-bisphosphate <=> D-glyceraldehyde 3-phosphate + dihydroxyacetone phosphate [RHEA:14729]
  Function: Catalyzes the reversible conversion of beta-D-fructose 1,6-bisphosphate (FBP) into two triose phosphate and plays a key role in glycolysis and gluconeogenesis.
Step 4 of 4: Fructose-bisphosphate aldolase, non-muscle type, UniProt P53446, EC 4.1.2.13
  beta-D-fructose 1,6-bisphosphate <=> D-glyceraldehyde 3-phosphate + dihydroxyacetone phosphate [RHEA:14729]

Pathway: glycolysis (carbohydrate degradation) in Lethenteron camtschaticum (Japanese lamprey) (Lampetra japonica).
